Caption: Complete trehalose biosynthetic pathway (A) and degradation pathway (B) in Variovorax sp. PAMC28711
Paper: Prediction of trehalose-metabolic pathway and comparative analysis of KEGG, MetaCyc, and RAST databases based on complete genome of Variovorax sp. PAMC28711. Prasansah Shrestha, et al. BMC Genom Data. 2022;23:4. PMC8734048, F3
Pathway figure: Prediction of trehalose-metabolic pathway and comparative analysis of KEGG, MetaCyc, and RAST databases based on complete genome of Variovorax sp. PAMC28711
